BioModels MODEL0848507209: Heinze1998_GnRH_LH

Publication: PMID 9843750

This a model from the article:
A mathematical model of luteinizing hormone release from ovine pituitary cells in perifusion.
Heinze K, Keener RW, Midgley AR Jr. Am J Physiol 1998 Dec;275(6 Pt 1):E1061-71 9843750 ,
Abstract:
We model the effect of gonadotropin-releasing hormone (GnRH) on the production of luteinizing hormone (LH) by the ovine pituitary. GnRH, released by the hypothalamus, stimulates the secretion of LH from the pituitary. If stimulus pulses are regular, LH response will follow a similar pattern. However, during application of GnRH at high frequencies or concentrations or with continuous application, the pituitary delivers a decreased release of LH (termed desensitization). The proposed mathematical model consists of a system of nonlinear differential equations and incorporates two possible mechanisms to account for this observed behavior: desensitized receptor and limited, available LH. Desensitization was provoked experimentally in vitro by using ovine pituitary cells in a perifusion system. The model was fit to resulting experimental data by using maximum-likelihood estimation. Consideration of smaller models revealed that the desensitized receptor is significant. Limited, available LH was significant in three of four chambers. Throughout, the proposed model was in excellent agreement with experimental data.
This model was taken from the CellML repository and automatically converted to SBML.
The original model was: Heinze K, Keener RW, Midgley AR Jr. (1998) - version02
The original CellML model was created by:
Lloyd, Catherine, May
The University of Auckland
The Bioengineering Institute


Rules and equations
- d(F)/dt = kdf * D - kfb * F * GnRH
- d(D)/dt = kbd * B - kdf * D
- d(B)/dt = kfb * F * GnRH - kbd * B
- d(R)/dt = s - (a1 + a2 * B) * R
- d(C)/dt = (a1 + a2 * B) * R
- GnRH = {0.5 if time >= 0 and time < 4; 0 if time >= 4 and time < 24; 0.5 if time >= 24 and time < 28; 0 if time >= 28 and time < 148; 0.5 if time >= 148 and time < 152; 0 if time >= 152 and time < 157; 0.5 if time >= 157 and time < 161; 0 if time >= 161 and time < 281; 0.5 if time >= 281 and time < 285; 0 if time >= 285 and time < 295; 0.5 if time >= 295 and time < 299; 0 if time >= 299 and time < 419; 0.5 if time >= 419 and time < 424; 0 if time >= 424 and time < 464; 0.5 if time >= 464 and time < 468; 0 if time >= 468 and time < 588}

Parameters
F = 1; D = 0; B = 0; R = 2115; C = 0; kfb = 19.35 second order rate constant; kdf = 2.52 first order rate constant; kbd = 9.91 first order rate constant; a1 = 0.0328 first order rate constant; a2 = 0.083 first order rate constant; s = 6.8 first order rate constant